Pathway figure: Wnt/B‐catenin signaling: Structure, assembly and endocytosis of the signalosome
Paper: Wnt/β‐catenin signaling: Structure, assembly and endocytosis of the signalosome. Gabriele Colozza, et al. Dev Growth Differ. 2021 Apr;63(3):199-218. PMC8251975, F3
Automatic matches of the figure's words to Homo sapiens gene names (unchecked): EEA1, TSG101, PAK1, CDC42

Caption: Cellular mechanisms of endocytosis. The diagram shows clathrin‐mediated endocytosis, caveolar endocytosis, and macropinocytosis, all of which have pertinence to Wnt signaling. The major regulatory proteins for the different endocytic processes are indicated. Although these pathways proceed through different mechanisms, they converge at the level of the late endosomal/lysosomal system. Note that macropinocytosis is a receptor‐independent pathway, different from clathrin‐ and caveolin‐dependent endocytosis
